One subsystem of OptFlux repository model iBT721, a genome-scale metabolic model of Lactiplantibacillus plantarum WCFS1: 99 reactions and 93 genes.

- 2 Methylbutanal [cytosol] <-> 2 Methylbutanal [extra_organism]. 2 methylbutanal transport, no gene assigned.
- 2 methyl butanoic acid [cytosol] + H [cytosol] <-> 2 methyl butanoic acid [extra_organism] + H [extra_organism]. 2 methylbutanoic acid transport H symport, no gene assigned.
- 2 methylbutanol [cytosol] <-> 2 methylbutanol [extra_organism]. 2 methylbutanol transport, no gene assigned.
- 2 methylpropanal [cytosol] <-> 2 methylpropanal [extra_organism]. 2 methylpropanal transport, no gene assigned.
- 2 methylpropanoic acid [cytosol] + H [cytosol] <-> 2 methylpropanoic acid [extra_organism] + H [extra_organism]. 2 methylpropanoic acid transport H symport, no gene assigned.
- 2 methylpropanol [cytosol] <-> 2 methylpropanol [extra_organism]. 2 methylpropanol transport, no gene assigned.
- L 2 hydroxyisocaproate [cytosol] + H [cytosol] <-> L 2 hydroxyisocaproate [extra_organism] + H [extra_organism]. L 2 hydroxyisocaproate transport H symport, no gene assigned.
- 3 methylbutanal [cytosol] <-> 3 methylbutanal [extra_organism]. 3 methylbutanal transport, no gene assigned.
- 3 methylbutanoic acid [cytosol] + H [cytosol] <-> 3 methylbutanoic acid [extra_organism] + H [extra_organism]. 3 methylbutanoic acid transport H symport, no gene assigned.
- 3 methylbutanol [cytosol] <-> 3 methylbutanol [extra_organism]. 3 methylbutanol transport, no gene assigned.
- Acetaldehyde [extra_organism] <-> Acetaldehyde [cytosol]. acetaldehyde reversible transport, no gene assigned.
- Phosphoenolpyruvate [cytosol] + N Acetyl D galactosamine [extra_organism] -> N acetylgalactosamine 6 phosphate [cytosol] + Pyruvate [cytosol]. N acetylgalactosamine PTS, encoded by (lp_2647 and lp_2648 and lp_2649 and lp_2650) and lp_1273 and lp_1274.
- H [extra_organism] + Pyruvate [extra_organism] <-> H [cytosol] + Pyruvate [cytosol]. pyruvate reversible transport via proton symport, no gene assigned.
- Phosphoenolpyruvate [cytosol] + N Acetyl D glucosamine [extra_organism] -> N Acetyl D glucosamine 6 phosphate [cytosol] + Pyruvate [cytosol]. N Acetyl D glucosamine transport via PEPPyr PTS, encoded by (lp_2531 and lp_1273 and lp_1274) or (lp_2969 and lp_1273 and lp_1274).
- R Acetoin [extra_organism] <-> R Acetoin [cytosol]. R acetoin diffusion, no gene assigned.
- Acetate [extra_organism] + H [extra_organism] <-> Acetate [cytosol] + H [cytosol]. acetate transport inout via proton symport, no gene assigned.
- Adenine [extra_organism] + H [extra_organism] <-> Adenine [cytosol] + H [cytosol]. adenine transport via proton symport reversible, encoded by lp_3374.
- ATP [cytosol] + H2O [cytosol] + 2 Aminoethyl phosphonate [extra_organism] -> 2 Aminoethyl phosphonate [cytosol] + ADP [cytosol] + H [cytosol] + Phosphate [cytosol]. 2 Aminoethyl phosphonate AEP transport via ABC system, encoded by (lp_0714 and lp_0715 and lp_0713) or (lp_0714 and lp_0715 and lp_0712).
- L Alanine [extra_organism] + H [extra_organism] <-> L Alanine [cytosol] + H [cytosol]. L alanine transport inout via proton symport, no gene assigned.
- L Alanine [extra_organism] + H [extra_organism] -> L Alanine [cytosol] + H [cytosol]. L alanine transport in via proton symport, no gene assigned.
- L Arabinose [extra_organism] <-> L Arabinose [cytosol]. L arabinoase extracellular transport, encoded by lp_3557.
- L Arginine [extra_organism] + H [extra_organism] <-> L Arginine [cytosol] + H [cytosol]. L arginine transport in via proton symport, no gene assigned.
- L Asparagine [extra_organism] + H [extra_organism] -> L Asparagine [cytosol] + H [cytosol]. L asparagine transport in via proton symport, no gene assigned.
- L Aspartate [extra_organism] + H [extra_organism] -> L Aspartate [cytosol] + H [cytosol]. L aspartate transport in via proton symport, no gene assigned.
- L Aspartate [extra_organism] + H [extra_organism] <-> L Aspartate [cytosol] + H [cytosol]. L aspartate transport in via proton symport, no gene assigned.
- R R 2 3 Butanediol [cytosol] <-> R R 2 3 Butanediol [extra_organism]. R R butanediol transport inout via diffusion reversible, no gene assigned.
- Biotin [extra_organism] + H [extra_organism] -> Biotin [cytosol] + H [cytosol]. Biotin uptake, no gene assigned.
- Benzaldehyde [cytosol] <-> Benzaldehyde [extra_organism]. benzaldehyde transport, no gene assigned.
- Phosphoenolpyruvate [cytosol] + cellobiose [extra_organism] -> 6 Phospho beta D glucosyl 1 4 D glucose [cytosol] + Pyruvate [cytosol]. cellobiose transport via PEPPyr PTS, encoded by (((lp_3008 and lp_3009 and lp_3010) or (lp_2780 and lp_2781)) and lp_1273 and lp_1274) or (lp_1273 and lp_1274).
- ATP [cytosol] + H2O [cytosol] + Choline [extra_organism] -> ADP [cytosol] + Choline [cytosol] + H [cytosol] + Phosphate [cytosol]. choline transport via ABC system, encoded by (lp_0367 and lp_0368) or (lp_1607 and lp_1608 and lp_1609 and lp_1610).
- Citrate [extra_organism] + H [extra_organism] <-> Citrate [cytosol] + H [cytosol]. citrate transport inout via proton symport, encoded by lp_0594.
- CO2 [extra_organism] <-> CO2 [cytosol]. CO2 transport out via diffusion, no gene assigned.
- Cytosine [extra_organism] + H [extra_organism] <-> Cytosine [cytosol] + H [cytosol]. cytosine transport inout via proton symporter, encoded by lp_3374.
- L Cysteine [extra_organism] + H [extra_organism] -> L Cysteine [cytosol] + H [cytosol]. L cysteine transport in via proton symport, no gene assigned.
- Dihydroxyacetone [extra_organism] <-> Dihydroxyacetone [cytosol]. Dihydroxyacetone transport via facilitated diffusion, encoded by lp_0171.
- Diacetyl [cytosol] <-> Diacetyl [extra_organism]. diacetyl diffusion, no gene assigned.
- Deoxyribose [extra_organism] + H [extra_organism] -> Deoxyribose [cytosol] + H [cytosol]. deoxyribose transport in via proton symporter, encoded by lp_0498.
- Ethanol [extra_organism] <-> Ethanol [cytosol]. ethanol transport inout via diffusion, no gene assigned.
- Formate [extra_organism] + H [extra_organism] <-> Formate [cytosol] + H [cytosol]. formate transport in via proton symport, no gene assigned.
- Phosphoenolpyruvate [cytosol] + D Fructose [extra_organism] -> D Fructose 1 phosphate [cytosol] + Pyruvate [cytosol]. D fructose transport via PEPPyr PTS, encoded by lp_2097 and lp_1273 and lp_1274.
- 4 Aminobutanoate [extra_organism] + H [extra_organism] <-> 4 Aminobutanoate [cytosol] + H [cytosol]. 4 aminobutyrate transport inout via proton symport, no gene assigned.
- D Gluconate [extra_organism] + H [extra_organism] <-> D Gluconate [cytosol] + H [cytosol]. D gluconate transport via proton symport reversible, encoded by lp_1249.
- Phosphoenolpyruvate [cytosol] + D Glucose [extra_organism] -> D Glucose 6 phosphate [cytosol] + Pyruvate [cytosol]. D glucose transport via PEPPyr PTS, encoded by (lp_2531 and lp_1273 and lp_1274) or ((lp_3520 and lp_3522) and lp_1273 and lp_1274).
- ATP [cytosol] + H2O [cytosol] + L Glutamine [extra_organism] -> ADP [cytosol] + L Glutamine [cytosol] + H [cytosol] + Phosphate [cytosol]. L glutamine transport via ABC system (EC 3.6.3.21), encoded by (lp_0802 and lp_0803) or (lp_2312 and lp_2313 and lp_2314) or (lp_2110 and lp_2111) or (lp_0878 and lp_0881 and lp_0882 and lp_0883).
- L Glutamate [extra_organism] + H [extra_organism] -> L Glutamate [cytosol] + H [cytosol]. L glutamate transport in via proton symport, encoded by lp_2818.
- ATP [cytosol] + H2O [cytosol] + Glycine betaine [extra_organism] -> ADP [cytosol] + Glycine betaine [cytosol] + H [cytosol] + Phosphate [cytosol]. glycine betaine transport via ABC system, encoded by (lp_0367 and lp_0368) or (lp_1607 and lp_1608 and lp_1609 and lp_1610).
- Glycine betaine [extra_organism] + H [extra_organism] <-> Glycine betaine [cytosol] + H [cytosol]. betaine glycine betaine transport inout via proton symport, encoded by lp_3324.
- Glycolate [extra_organism] + H [extra_organism] <-> Glycolate [cytosol] + H [cytosol]. glycolate transport via proton symport reversible, no gene assigned.
- Glycine [extra_organism] + H [extra_organism] -> Glycine [cytosol] + H [cytosol]. glycine transport in via proton symport, no gene assigned.
- Glycine [extra_organism] + H [extra_organism] <-> Glycine [cytosol] + H [cytosol]. glycine transport inout via proton symport, no gene assigned.
- Guanine [extra_organism] + H [extra_organism] -> Guanine [cytosol] + H [cytosol]. guanine transport in via proton symport, encoded by lp_3374 or lp_0848.
- H2O [extra_organism] <-> H2O [cytosol]. H2O transport via diffusion, no gene assigned.
- H [extra_organism] + L Histidine [extra_organism] -> H [cytosol] + L Histidine [cytosol]. L histidine transport in via proton symport, no gene assigned.
- R 3 4 Hydroxyphenyl lactate [cytosol] + H [cytosol] <-> R 3 4 Hydroxyphenyl lactate [extra_organism] + H [extra_organism]. hydroxyphenyl lactate transport H symport, no gene assigned.
- H [extra_organism] + Hypoxanthine [extra_organism] -> H [cytosol] + Hypoxanthine [cytosol]. hypoxanthine transport in via proton symport, encoded by lp_0848.
- H [extra_organism] + L Isoleucine [extra_organism] <-> H [cytosol] + L Isoleucine [cytosol]. L isoeucine transport inout via proton symport, encoded by lp_3185 or lp_0399 or lp_2213 or lp_3466.
- H [extra_organism] + Inosine [extra_organism] <-> H [cytosol] + Inosine [cytosol]. inosine transport in via proton symport reversible, no gene assigned.
- H [extra_organism] + Lactose [extra_organism] <-> H [cytosol] + Lactose [cytosol]. lactose transport inout via proton symport, encoded by lp_3468 or lp_3486.
- H [extra_organism] + L Leucine [extra_organism] <-> H [cytosol] + L Leucine [cytosol]. L leucine transport inout via proton symport, encoded by lp_3185 or lp_0399 or lp_2213 or lp_3466.
- ATP [cytosol] + H2O [cytosol] + Maltose [extra_organism] -> ADP [cytosol] + H [cytosol] + Maltose [cytosol] + Phosphate [cytosol]. maltose transport via ABC system (EC 3.6.3.19), encoded by (lp_0175 and lp_0176 and lp_0177 and lp_0178) or lp_0180.
- H [extra_organism] + L Malate [extra_organism] <-> H [cytosol] + L Malate [cytosol]. malate symporter, encoded by lp_2829 or lp_1119 or lp_0594.
- Phosphoenolpyruvate [cytosol] + D Mannose [extra_organism] -> D Mannose 6 phosphate [cytosol] + Pyruvate [cytosol]. D mannose transport via PEPPyr PTS, encoded by ((lp_0576 and lp_0577 and lp_0586 and lp_0587) or (lp_0575 and lp_0576 and lp_0577)) and lp_1273 and lp_1274.
- Methional [cytosol] <-> Methional [extra_organism]. Methional transport, no gene assigned.
- H [extra_organism] + L Methionine [extra_organism] -> H [cytosol] + L Methionine [cytosol]. L methionine transport in via proton symport, no gene assigned.
- H [extra_organism] + L Methionine [extra_organism] <-> H [cytosol] + L Methionine [cytosol]. L methionine transport inout via proton symport, no gene assigned.
- Phosphoenolpyruvate [cytosol] + D Mannitol [extra_organism] -> D Mannitol 1 phosphate [cytosol] + Pyruvate [cytosol]. mannitol transport via PEPPyr PTS, encoded by ((lp_0230 and lp_0232) and lp_1273 and lp_1274) or (lp_1273 and lp_1274).
- ATP [cytosol] + H2O [cytosol] + Mn2 [extra_organism] -> ADP [cytosol] + H [cytosol] + Mn2 [cytosol] + Phosphate [cytosol]. manganese transport via ABC system (EC 3.6.3.35), encoded by lp_1919 or lp_1097 or lp_1096 or lp_1095.
- Nicotinate [extra_organism] -> Nicotinate [cytosol]. Nicotinic acid uptake, no gene assigned.
- Nitrite [cytosol] + H [extra_organism] -> H [cytosol] + Nitrite [extra_organism]. nitrite transport out via proton antiport, encoded by lp_1481.
- ATP [cytosol] + H2O [cytosol] + Nitrate [extra_organism] -> ADP [cytosol] + H [cytosol] + Nitrate [cytosol] + Phosphate [cytosol]. nitrate transport via ABC system, encoded by lp_2076 and lp_2077.
- O2 [extra_organism] <-> O2 [cytosol]. O2 transport in via diffusion, no gene assigned.
- H [extra_organism] + Orotate [extra_organism] <-> H [cytosol] + Orotate [cytosol]. Orotic acid transport inout via proton symporter, no gene assigned.
- 4 Aminobenzoate [extra_organism] <-> 4 Aminobenzoate [cytosol]. para aminobenzoic acid transport, no gene assigned.
- Phenylacetaldehyde [cytosol] <-> Phenylacetaldehyde [extra_organism]. phenylacetaldehyde transport, no gene assigned.
- H [extra_organism] + Pyridoxine [extra_organism] -> H [cytosol] + Pyridoxine [cytosol]. pyridoxin transport via proton symport, no gene assigned.
- Phenylethyl alcohol [cytosol] <-> Phenylethyl alcohol [extra_organism]. phenylethylalcohol transport, no gene assigned.
- Phenol [cytosol] <-> Phenol [extra_organism]. Phenol transport, no gene assigned.
- H [extra_organism] + L Phenylalanine [extra_organism] <-> H [cytosol] + L Phenylalanine [cytosol]. L phenylalanine transport inout via proton symport, no gene assigned.
- ATP [cytosol] + H2O [cytosol] + Phosphate [extra_organism] -> ADP [cytosol] + H [cytosol] + 2 Phosphate [cytosol]. phosphate transport via ABC system (EC 3.6.3.27), encoded by lp_0733 and lp_0746 and lp_0747 and lp_0748 and lp_0749 and lp_0750 and lp_0751.
- H [extra_organism] + Phosphate [extra_organism] <-> H [cytosol] + Phosphate [cytosol]. phosphate transport inout via proton symporter, no gene assigned.
- H [extra_organism] + R Pantothenate [extra_organism] <-> H [cytosol] + R Pantothenate [cytosol]. Pantothenate reversible transport via proton symport, no gene assigned.
- H [extra_organism] + L Proline [extra_organism] -> H [cytosol] + L Proline [cytosol]. L proline transport in via proton symport, no gene assigned.
- H [extra_organism] + L Proline [extra_organism] <-> H [cytosol] + L Proline [cytosol]. L proline transport inout via proton symport, no gene assigned.
- H [extra_organism] + Pyridoxamine [extra_organism] <-> H [cytosol] + Pyridoxamine [cytosol]. pyridoxamine transport, no gene assigned.
- H [extra_organism] + Riboflavin [extra_organism] -> H [cytosol] + Riboflavin [cytosol]. riboflavin transport in via proton symport, no gene assigned.
- H [extra_organism] + D Ribose [extra_organism] -> H [cytosol] + D Ribose [cytosol]. ribose transport in via proton symporter, encoded by lp_3658.
- Sodium [extra_organism] + Sulfate [extra_organism] <-> Sodium [cytosol] + Sulfate [cytosol]. sulfate transport inout via sodium symport, encoded by lp_1385.
- H [extra_organism] + Succinate [extra_organism] <-> H [cytosol] + Succinate [cytosol]. succinate transporter inout via proton symport, no gene assigned.
- Phosphoenolpyruvate [cytosol] + Sucrose [extra_organism] -> Pyruvate [cytosol] + Sucrose 6 phosphate [cytosol]. sucrose transport via PEPPyr PTS, encoded by ((lp_0185 or lp_3219) and lp_1273 and lp_1274) or ((lp_3520 and lp_3522) and lp_1273 and lp_1274).
- H [extra_organism] + Thymidine [extra_organism] -> H [cytosol] + Thymidine [cytosol]. thymidine transport in via proton symport, encoded by lp_3204.
- H [extra_organism] + L Threonine [extra_organism] -> H [cytosol] + L Threonine [cytosol]. L threonine transport in via proton symport, no gene assigned.
- Phosphoenolpyruvate [cytosol] + Trehalose [extra_organism] -> Pyruvate [cytosol] + alpha alpha Trehalose 6 phosphate [cytosol]. trehalose transport via PEPPyr PTS (EC 2.7.1.69), encoded by (lp_0264 and lp_0265) and lp_1273 and lp_1274.
- H [extra_organism] + L Tryptophan [extra_organism] <-> H [cytosol] + L Tryptophan [cytosol]. L tryptophan transport inout via proton symport, no gene assigned.
- H [extra_organism] + L Tyrosine [extra_organism] <-> H [cytosol] + L Tyrosine [cytosol]. L tyrosine transport inout via proton symport, no gene assigned.
- H [extra_organism] + Uracil [extra_organism] -> H [cytosol] + Uracil [cytosol]. uracil transport in via proton symport, encoded by lp_2371.
- H [extra_organism] + L Valine [extra_organism] <-> H [cytosol] + L Valine [cytosol]. L valine transport inout via proton symport, encoded by lp_3185 or lp_0399 or lp_2213 or lp_3466.
- H [extra_organism] + Xanthine [extra_organism] -> H [cytosol] + Xanthine [cytosol]. xanthine transport in via proton symport, encoded by lp_2710.
- Glycerol [extra_organism] -> Glycerol [cytosol]. glycerol transport via uniport facilitated diffusion, encoded by lp_1175 or lp_3436 or lp_3463 or lp_0372.
- Glycerol [cytosol] <-> Glycerol [extra_organism]. glycerol transport inout via diffusion reversible, no gene assigned.

Genes: lp_2647, lp_2648, lp_2649, lp_2650, lp_1273, lp_1274, lp_2531, lp_2969, lp_3374, lp_0714, lp_0715, lp_0713, lp_0712, lp_3557, lp_3008, lp_3009, lp_3010, lp_2780, lp_2781, lp_0367, lp_0368, lp_1607, lp_1608, lp_1609, lp_1610, lp_0594, lp_0171, lp_0498, lp_2097, lp_1249, lp_3520, lp_3522, lp_0802, lp_0803, lp_2312, lp_2313, lp_2314, lp_2110, lp_2111, lp_0878, lp_0881, lp_0882, lp_0883, lp_2818, lp_3324, lp_1175, lp_3436, lp_3463, lp_0372, lp_0848, lp_3185, lp_0399, lp_2213, lp_3466, lp_3468, lp_3486, lp_0175, lp_0176, lp_0177, lp_0178, lp_0180, lp_2829, lp_1119, lp_0576, lp_0577, lp_0586, lp_0587, lp_0575, lp_0230, lp_0232, lp_1919, lp_1097, lp_1096, lp_1095, lp_1481, lp_2076, lp_2077, lp_0733, lp_0746, lp_0747, lp_0748, lp_0749, lp_0750, lp_0751, lp_3658, lp_1385, lp_0185, lp_3219, lp_3204, lp_0264, lp_0265, lp_2371, lp_2710

Subsystem: Transport